A drug

[Properties]
* Formula: C16H19N3S. HCl
* Exact mass: 321.1066
* Mol weight: 321.8681

[Efficacy]
* Neuroleptic

Name of this drug: Prothipendyl hydrochloride
KEGG drug D08446
Also called: Dominal (TN)

[Classification]
* Anatomical Therapeutic Chemical (ATC) classification > N NERVOUS SYSTEM > N05 PSYCHOLEPTICS > N05A ANTIPSYCHOTICS > N05AX Other antipsychotics > N05AX07 Prothipendyl

[Comment]
* Azaphenothiazine derivative
* ATC code: N05AX07
* Chemical structure group: DG00904

[Cross-references]
* CAS: 1225-65-6
* PubChem: 96025132
* ChEMBL: CHEMBL2107124
* LigandBox: D08446
* NIKKAJI: J349.694E
